Prelid2 (MGI:MGI:1924869)
GO-CAM causal activity model. Organism: Mus musculus.

Other statements:
- Prelid2 (located in mitochondrion) [high throughput direct assay: PMID 18614015]